dyspropterin (Homo sapiens): relations recorded in Recon X
These relations were computed from reaction records, so a cited paper may support only one of the underlying steps.

dyspropterin is produced from 7,8-dihydroneopterin 3'-triphosphate(4-) [PMID 3536512, 7563095, 8137809, 8307017, 10531334, 10727395].
dyspropterin is used to produce 5,6,7,8-tetrahydrobiopterin [PMID 1883349, 10727395, 14729142]; 6-lactoyl-5,6,7,8-tetrahydropterin [PMID 1883349, 2511841].